Pathway: 3-deoxy-D-manno-octulosonate biosynthesis
Organism: Salmonella paratyphi A (strain ATCC 9150 / SARB42)

Class: Carbohydrate biosynthesis

Sub-pathway: 3-deoxy-D-manno-octulosonate from D-ribulose 5-phosphate
Step 2 of 3: 2-dehydro-3-deoxyphosphooctonate aldolase, gene kdsA (SPA1101), UniProt Q5PNK8, EC 2.5.1.55
  D-arabinose 5-phosphate + phosphoenolpyruvate + H2O = 3-deoxy-alpha-D-manno-2-octulosonate-8-phosphate + phosphate [RHEA:14053]
  Location: Cytoplasm
  Evidence for the pathway: by sequence model
